# The Amino Acid-Polyamine-Organocation (APC) Family (TC 2.A.3) (part 1 of 3)

Transporter Classification Database family. Class 2: Electrochemical Potential-driven Transporters; subclass 2.A: Porters (uniporters, symporters, antiporters). Superfamily: APC Superfamily. 166 transport systems.

Subfamily 2.A.3.1: The Amino Acid Transporter (AAT) Family

2.A.3.1.1  Phenylalanine:H+ symporter, PheP of 458 aas and 12 established TMSs (Pi and Pittard 1996; Pi et al. 2002). Catalytic residues have been identified (Pi et al. 1993), and interhelical interactions have been proposed (Dogovski et al. 2003).
  Example: PheP of E. coli [Bacteria]
  Substrates: phenylalanine
  Protein: pheP (P24207) - Phenylalanine-specific permease - Escherichia coli (strain K12) - 12 TMS - Cell inner membrane / Multi-pass membrane protein
  PMIDs: 1711024, 8905232, 9278503, 16738553, 8626334, 15919996
  Pfam: PF00324

2.A.3.1.2  Lysine:H+ symporter. Forms a stable complex with CadC to allow lysine-dependent adaptation to acidic stress (Rauschmeier et al. 2013). The Salmonella orthologue is 95% identical to the E. coli protein and is highly specific for Lysine. Residues involved in lysine binding have been identified (Kaur et al. 2014).
  Example: LysP of E. coli [Bacteria]
  Substrates: hydron, lysine
  Protein: lysP (P25737) - Lysine-specific permease LysP - Escherichia coli (strain K12) - 12 TMS - Cell inner membrane / Multi-pass membrane protein
  PMIDs: 1315732, 9278503, 16738553, 7551055, 15919996
  Pfam: PF00324

2.A.3.1.3  Aromatic amino acid:H+ symporter, AroP of 457 aas and 12 TMSs (Cosgriff and Pittard 1997). Transports phenylalanine, tyrosine and tryptophan (Honoré and Cole 1990).
  Example: AroP of E. coli [Bacteria]
  Substrates: phenylalanine, tryptophan, tyrosine
  Protein: aroP (P15993) - Aromatic amino acid transport protein AroP - Escherichia coli (strain K12) - 12 TMS - Cell inner membrane / Multi-pass membrane protein
  PMIDs: 2408019, 9150230, 8202364, 9278503, 16738553, 15919996
  Pfam: PF00324

2.A.3.1.4  γ-aminobutyrate:H+ symporter, GabP. It also transports a variety of pyridine carboxylates. Phosphatidylethanolamine is required for its proper topological organization(Zhang et al. 2005). GabP in citrus may also play a role in GABA uptake (Nehela and Killiny 2025).
  Example: GabP of E. coli [Bacteria]
  Substrates: hydron, gamma-aminobutyric acid
  Protein: gabP (P25527) - Gamma-aminobutyric acid permease - Escherichia coli (strain K12) - 12 TMS - Cell inner membrane / Multi-pass membrane protein
  PMIDs: 8297211, 9205837, 9278503, 16738553, 15919996
  Pfam: PF00324

2.A.3.1.5  β-alanine/γ-aminobutyrate/proline/3,4-dehydroproline:H+ symporter, GabP (Ferson et al. 1996; Zaprasis et al. 2014). Also transports 3-aminobutyrate, 3-aminopropanoate, cis-4-aminobutenoate (Brechtel and King 1998).
  Example: GabP of Bacillus subtilis [Bacteria]
  Substrates: hydron, beta-alaninate, beta-alanine, gamma-aminobutyric acid, proline
  Protein: gabP (P46349) - Gamma-aminobutyric acid permease - Bacillus subtilis (strain 168) - 12 TMS - Cell membrane / Multi-pass membrane protein
  PMIDs: 8951816, 8969499, 9384377, 19383706
  Pfam: PF00324

2.A.3.1.6  Proline-specific permease (ProY)
  Example: ProY of Salmonella typhimurium [Bacteria]
  Substrates: proline
  Protein: proY (P37460) - Proline-specific permease ProY - Salmonella typhimurium (strain LT2 / SGSC1412 / ATCC 700720) - 12 TMS - Cell inner membrane / Multi-pass membrane protein
  PMIDs: 9308174, 11677609
  Pfam: PF00324

2.A.3.1.7  D-Serine/D-alanine/glycine/D-cycloserine:H+ symporter (regulated by the small RNA, GcvB; Pulvermacher et al., 2009). The system is active after growth in minimal medium but not after growth in complex medium (Baisa et al. 2013).
  Example: CycA of E. coli (P0AAE0) [Bacteria]
  Substrates: hydron, D-alanine, D-serine, glycine, serine, D-cycloserine
  Protein: cycA (P0AAE0) - D-serine/D-alanine/glycine transporter - Escherichia coli (strain K12) - 12 TMS - Cell inner membrane / Multi-pass membrane protein
  PMIDs: 7610040, 9278503, 16738553, 15919996
  Pfam: PF00324

2.A.3.1.8  Asparagine permease (AnsP) of 497 aas and 12 TMSs (Jennings et al. 1995).
  Example: AnsP of Salmonella typhimurium [Bacteria]
  Substrates: asparagine
  Protein: ansP (P40812) - L-asparagine permease - Salmonella typhimurium (strain LT2 / SGSC1412 / ATCC 700720) - 12 TMS - Cell inner membrane / Multi-pass membrane protein
  PMIDs: 7894705, 11677609
  Pfam: PF00324

2.A.3.1.9  Histidine permease HutT
  Example: HutT of Pseudomonas putida [Bacteria]
  Substrates: histidine
  Protein: O31199 - HutT - Pseudomonas putida - 12 TMS - Cell inner membrane / Multi-pass membrane protein
  Pfam: PF00324

2.A.3.1.10  S-Methylmethionine permease, MmuP
  Example: MmuP of E. coli [Bacteria]
  Substrates: N-methyl-L-methionine, S-methyl-L-methionine
  Protein: mmuP (Q47689) - Probable S-methylmethionine permease - Escherichia coli (strain K12) - 12 TMS - Cell inner membrane / Multi-pass membrane protein
  PMIDs: 9278503, 16738553, 9882684
  Pfam: PF00324

2.A.3.1.11  L-Arginine permease, RocE
  Example: RocE of Bacillus subtilis [Bacteria]
  Substrates: arginine
  Protein: rocE (P39137) - Amino-acid permease RocE - Bacillus subtilis (strain 168) - 12 TMS - Cell membrane / Multi-pass membrane protein
  PMIDs: 7540694, 9205843, 9384377
  Pfam: PF00324

2.A.3.1.12  Aromatic amino acid permease, AroP (Wehrmann et al., 1995)
  Example: AroP of Corynebacterium glutamicum (Q46065) [Bacteria]
  Substrates: histidine, phenylalanine, tryptophan, tyrosine
  Protein: aroP (Q46065) - Aromatic amino acid transport protein AroP - Corynebacterium glutamicum (strain ATCC 13032 / DSM 20300 / JCM 1318 / BCRC 11384 / CCUG 27702 / LMG 3730 / NBRC 12168 / NCIMB 10025 / NRRL B-2784 / 534) - 12 TMS - Cell membrane / Multi-pass membrane protein
  PMIDs: 7592354, 12948626
  Pfam: PF00324

2.A.3.1.13  Putrescine importer, PuuP (Kurihara et al., 2005)
  Example: PuuP of E. coli (P76037) [Bacteria]
  Substrates: putrescine
  Protein: puuP (P76037) - Putrescine importer PuuP - Escherichia coli (strain K12) - 12 TMS - Cell inner membrane / Multi-pass membrane protein
  PMIDs: 9097039, 9278503, 16738553, 15590624
  Pfam: PF00324

2.A.3.1.14  Low-affinity putrescine importer PlaP
  Example: PlaP of Escherichia coli [Bacteria]
  Substrates: putrescine
  Protein: plaP (P0AA47) - Low-affinity putrescine importer PlaP - Escherichia coli (strain K12) - 12 TMS - Cell inner membrane / Multi-pass membrane protein
  PMIDs: 9097040, 9278503, 16738553, 15919996, 21266585
  Pfam: PF00324

2.A.3.1.15  Serine/Threonine transport protein, YifK of 461 aas and 12 TMSs in a probable 6 + 6 TMS arrangement (Khozov et al. 2023).
  Example: YifK of Escherichia coli [Bacteria]
  Protein: thrP (P27837) - Threonine/serine transporter ThrP - Escherichia coli (strain K12) - 12 TMS - Cell inner membrane / Multi-pass membrane protein
  PMIDs: 1379743, 9278503, 16397293, 16738553, 15919996
  Pfam: PF00324

2.A.3.1.16  Uncharacterized transporter YdgF
  Example: YdgF of Bacillus subtilis (P96704) [Bacilli]
  Protein: ydgF (P96704) - Uncharacterized transporter YdgF - Bacillus subtilis (strain 168) - 12 TMS - Cell membrane / Multi-pass membrane protein
  PMIDs: 9384377
  Pfam: PF00324

2.A.3.1.17  D-serine/L-alanine/D-alanine/glycine/D-cycloserine uptake porter of 556 aas, CycA. Can be mutated to D-cycloserine (a seconary line antitubercular drug) resistance (Chen et al. 2012).
  Example: CycA of Mycobacterium bovis [Actinobacteria]
  Substrates: D-alanine, D-serine, L-alanine, D-cycloserine
  Protein: M1IW84 - D-serine/alanine/glycine transporter protein cycA - Mycobacterium bovis BCG str. Korea 1168P - 12 TMS

2.A.3.1.18  The lysine specific transporter, LysP of 488 aas and 12 TMSs (Trip et al. 2013).
  Example: LysP of Lactococcus lactis [Firmicutes]
  Substrates: lysine
  Protein: K7VV21 - Lysine specific permease - Lactococcus lactis subsp. cremoris UC509.9 - 12 TMS

2.A.3.1.19  Transporter of lysine, histidine and arginine, HisP or LysQ, of 477 aas and 12 TMSs (Trip et al. 2013).
  Example: LysQ (HisP) of Lactococcus lactis [Firmicutes]
  Protein: K7WL41 - Lysine-specific permease - Lactococcus lactis subsp. cremoris UC509.9 - 12 TMS

2.A.3.1.20  Serine transporter, SerP2 or YdgB, of 459 aas and 12 TMSs (Trip et al. 2013). Transports L-alanine (Km = 20 μM), D-alanine (Km = 38 μM), L-serine, D-serine (Km = 356 μM) and glycine (Noens and Lolkema 2015). The encoding gene is adjacent to the one encoding SerP1 (TC# 2.A.3.1.21).
  Example: SerP2 of Lactococcus lactis [Firmicutes]
  Substrates: D-alanine, D-serine, L-alanine, L-serine, glycine
  Protein: F2HQ24 - YdgB protein - Lactococcus lactis subsp. lactis (strain CV56) - 12 TMS

2.A.3.1.21  Serine uptake transporter, SerP1, of 259 aas and 12 TMSs (Trip et al. 2013). L-serine is the highest affinity substrate (Km = 18 μM), but SerP1 also transports L-threonine and L-cysteine (Km values = 20 - 40 μM). Does not transport D-serine (Noens and Lolkema 2015). The encoding gene is adjacent to a paralogue (serP2) with broad specificity for D- and L-small semipolar amino acids and glycine (see TC# 2.A.3.1.20).
  Example: SerP1 of Lactococcus lactis [Firmicutes]
  Substrates: L-cysteine, L-threonine, L-serine
  Protein: F2HQ25 - YdgC protein - Lactococcus lactis subsp. lactis (strain CV56) - 12 TMS

2.A.3.1.22  Transporter for phenylalainine, tyrosine and tryptophan of 449 aas and 12 TMSs, FywP or YsjA (Trip et al. 2013).
  Example: FywP of Lactococcus lactis [Firmicutes]
  Substrates: phenylalanine, tryptophan, tyrosine
  Protein: F2HN33 - YsjA protein - Lactococcus lactis subsp. lactis (strain CV56) - 12 TMS

2.A.3.1.23  ProY of 457 aas and 12 TMSs. 96% identical to ProY of Salmonella enterica, a cryptic proline transporter in this organism (Liao et al. 1997).
  Example: ProY of E. coli
  Substrates: proline
  Protein: proY (P0AAE2) - Proline-specific permease ProY - Escherichia coli (strain K12) - 12 TMS - Cell inner membrane / Multi-pass membrane protein

2.A.3.1.24  Asparagine transporter of 499 aas and 12 TMSs, 91% identical to the orthologue in Salmonella enterica (2.A.3.1.8) (Jennings et al. 1995).
  Example: AnsP of E. coli
  Substrates: asparagine
  Protein: ansP (P77610) - L-asparagine permease - Escherichia coli (strain K12) - 12 TMS - Cell inner membrane / Multi-pass membrane protein

2.A.3.1.25  D-serine/D-alanine/glycine transporter, LysP or AnsP, of 453 aas and 11 TMSs (Xiao et al. 2020).
  Example: LysP of Corynebacterium glutamicum
  Substrates: D-alanine, D-serine, glycine
  Protein: BAV22301.1 - D-serine/D-alanine/glycine transporter - Corynebacterium glutamicum - 11 TMS

Subfamily 2.A.3.2: The Basic Amino Acid/Polyamine Antiporter (APA) Family

2.A.3.2.1  Putrescine:ornithine antiporter for putrescine export; putrescine:H+ symporter for uptake (Igarashi and Kashiwagi 1996). Modeling tools have been used to gain information about the structures and functions of CadB and PotE in E. coli (Tomitori et al., 2012).
  Example: PotE of E. coli (P0AAF1) [Bacteria]
  Substrates: putrescine
  Protein: potE (P0AAF1) - Putrescine transporter PotE - Escherichia coli (strain K12) - 12 TMS - Cell inner membrane / Multi-pass membrane protein
  PMIDs: 1939141, 8905232, 9278503, 16738553, 15919996
  Pfam: PF00324

2.A.3.2.2  Cadaverine:lysine antiporter [Catalyzes cadaverine uptake via H+ symport (Km=21μM) and cadaverine export (Km=300 μM) via cadaverine:lysine antiport.] (Soksawatmaekhin et al., 2004). Modeling tools have been used to gain information about the structures and functions of CadB and PotE in E. coli (Tomitori et al., 2012).
  Example: CadB of E. coli (P0AAE8) [Bacteria]
  Substrates: cadaverine
  Protein: cadB (P0AAE8) - Cadaverine/lysine antiporter - Escherichia coli (strain K12) - 14 TMS - Cell inner membrane / Multi-pass membrane protein
  PMIDs: 1370290, 1556085, 7610040, 9278503, 16738553, 15919996
  Pfam: PF00324

2.A.3.2.3  Arginine:ornithine antiporter
  Example: ArcD of Pseudomonas aeruginosa [Bacteria]
  Substrates: ornithine, arginine
  Protein: arcD (P18275) - Arginine/ornithine antiporter - Pseudomonas aeruginosa (strain ATCC 15692 / DSM 22644 / CIP 104116 / JCM 14847 / LMG 12228 / 1C / PRS 101 / PAO1) - 12 TMS - Cell inner membrane / Multi-pass membrane protein
  PMIDs: 2158926, 10984043, 1311296
  Pfam: PF00324

2.A.3.2.4  Lysine permease
  Example: LysI of Corynebacterium glutamicum [Bacteria]
  Substrates: lysine
  Protein: lysI (P35865) - L-lysine transport protein - Corynebacterium glutamicum (strain ATCC 13032 / DSM 20300 / JCM 1318 / BCRC 11384 / CCUG 27702 / LMG 3730 / NBRC 12168 / NCIMB 10025 / NRRL B-2784 / 534) - 13 TMS - Cell membrane / Multi-pass membrane protein
  PMIDs: 1667221, 12948626
  Pfam: PF00324

2.A.3.2.5  Homodimeric electrogenic arginine (Km=80μM):agmatine antiporter, AdiC, involved in extreme acid resistance (Fang et al., 2007; Gong et al., 2003; Iyer et al., 2003). A projection structure at 6.5 Å resolution has been published (Casagrande et al., 2008), and the 3.2 Å resolution X-ray structure was determined by Fang et al., 2009 and Gao et al., 2009. Protonation of glutamate 208 induces release of agmatine in the outward-facing conformation (Zomot and Bahar, 2011). The 3.0 Å structure of an Arg-bound form in an open-to-out conformation completed the picture of the major states of the porter during the transport cycle (Kowalczyk et al., 2011). Aromatic residues may regulate access to both the outward- and inward-facing states (Krammer et al. 2016). Both the glutamate- and arginine (AdiC; TC# 2.A.3.2.5)-dependent acid resistance systems increase the internal pH and reverse the transmembrane potential (Richard and Foster 2004).
  Example: YjdE (AdiC) of E. coli (P39269) [Bacteria]
  Substrates: arginine
  Protein: adiC (P60061) - Arginine/agmatine antiporter - Escherichia coli (strain K12) - 12 TMS - Cell inner membrane / Multi-pass membrane protein
  Structures: 3OB6, 3l1l, 3lrb, 5j4i, 5J4N
  PMIDs: 7610040, 9278503, 16738553, 12867448, 14594828, 15919996
  Pfam: PF00324

2.A.3.2.6  Putative lysine uptake permease, YvsH (Rodionov et al., 2003)
  Example: YvsH of Bacillus subtilis (CAA11718) [Bacteria]
  Substrates: lysine
  Protein: yvsH (O32204) - Putative arginine/ornithine antiporter - Bacillus subtilis (strain 168) - 12 TMS - Cell membrane / Multi-pass membrane protein
  PMIDs: 9639930, 9384377
  Pfam: PF00324

2.A.3.2.7  Arginine/agmatine antiporter
  Example: AaxC of Chlamydia pneumoniae [Bacteria]
  Substrates: arginine
  Protein: aaxC (Q9Z6M8) - Arginine/agmatine antiporter - Chlamydia pneumoniae (Chlamydophila pneumoniae) - 13 TMS - Cell inner membrane / Multi-pass membrane protein
  PMIDs: 10192388, 10684935, 10871362, 18790867

2.A.3.2.8  Putative arginine/ornithine antiporter
  Example: YdgI of Escherichia coli [Bacteria]
  Substrates: arginine
  Protein: ydgI (P0AAE5) - Putative arginine/ornithine antiporter - Escherichia coli (strain K12) - 13 TMS - Cell inner membrane / Multi-pass membrane protein
  PMIDs: 9097039, 9278503, 16738553, 15919996

2.A.3.2.9  The histidine/histamine antiporter, HdcP of 490 aas and 13 TMSs (Trip et al. 2013).
  Example: HdcP of Streptococcus thermophilus [Firmictues]
  Protein: E0WF79 - Histidine-histamine antiporter - Streptococcus thermophilus - 13 TMS

2.A.3.2.10  Arginine/Ornithine antiporter of 497 aas and 13 TMSs, ArcD2 (Trip et al. 2013).
  Example: ArcD2 of Lactococcus lactis [Firmicutes]
  Substrates: ornithine, arginine
  Protein: F2HL52 - ArcD2 protein - Lactococcus lactis subsp. lactis (strain CV56) - 13 TMS

2.A.3.2.11  Arginine/Ornithine antiporter of 526 aas and 14 TMSs (Trip et al. 2013).
  Example: ArcD1 of Lactococcus lactis [Firmicutes]
  Substrates: ornithine, arginine
  Protein: F2HL56 - ArcD1 protein - Lactococcus lactis subsp. lactis (strain CV56) - 14 TMS

Subfamily 2.A.3.3: The Cationic Amino Acid Transporter (CAT) Family

2.A.3.3.1  System Y+ high affinity basic amino acid transporter (CAT1) (ecotropic retrovival leukemia virus receptor (ERR)) (transports arginine, lysine and ornithine; Na+-independent)
  Example: CAT1(ERR) of Mus musculus [Mammals]
  Substrates: lysine, ornithine, arginine
  Protein: Slc7a1 (Q09143) - High affinity cationic amino acid transporter 1 - Mus musculus (Mouse) - 14 TMS - Membrane / Multi-pass membrane protein
  PMIDs: 2541919, 1652100
  Pfam: PF00324

2.A.3.3.2  Low affinity basic amino acid transporter (CAT2) (T-cell early activation protein (TEA)) (transports arginine, lysine and ornithine; Na+-independent) (Habermeier et al., 2003)
  Example: CAT2(TEA) of Mus musculus [Mammals]
  Substrates: lysine, ornithine, arginine
  Protein: Slc7a2 (P18581) - Cationic amino acid transporter 2 - Mus musculus (Mouse) - 14 TMS - Membrane / Multi-pass membrane protein
  PMIDs: 1694015, 8385111, 8195186, 16239143, 16141072, 15489334, 16670299, 19367708, 19144319
  Pfam: PF00324

2.A.3.3.3  Amino acid transporter, AAT1 or CAT1, of 594 aas and 14 TMSs. It is a high-affinity permease involved in the transport of the cationic amino acids (e.g., arginine, lysine, histidine, citrulline, valine, and glutamate). It transports mostly basic amino acids, and, to a lesser extent, neutral and acidic amino acids. It probably functions as a proton symporter. It transports histidine with a Km of 35 μM at Ph 4.5, the optimal pH for this system (Frommer et al. 1995). Amino acid transporter (AAT) genes regulate seed protein content in chickpea (Cicer arietinum L.) (Kalwan et al. 2023).
  Example: AAT1 of Arabidopsis thaliana [Plants]
  Substrates: L-glutamate(1-), L-lysine, L-citrulline, alpha-amino acid, L-arginine, L-valine, L-histidine
  Protein: CAT1 (Q84MA5) - Cationic amino acid transporter 1 - Arabidopsis thaliana (Mouse-ear cress) - 14 TMS - Membrane / Multi-pass membrane protein

2.A.3.3.4  The amino acid transporter, CAT6. Mediates electrogenic transport of large neutral and cationic amino acids in preference to other amino acids. Present in lateral root primordia, flowers and seeds (Hammes et al., 2006)
  Example: CAT6 of Arabidopsis thaliana (Q9LZ20) [Plants]
  Substrates: alpha-amino acid
  Protein: CAT6 (Q9LZ20) - Cationic amino acid transporter 6 - Arabidopsis thaliana (Mouse-ear cress) - 14 TMS - Cell membrane / Multi-pass membrane protein
  PMIDs: 11130714, 12093376, 9501997
  Pfam: PF00324

2.A.3.3.5  The brain L-cationic (Arg, Lys, Orn, 2,4-diamino-n-butyrate) transporter, CAT3 (capacity of trans-stimulation by internal Arg) (Ito and Groudine, 1997)
  Example: CAT3 of Mus musculus (P70423) [Animals]
  Substrates: lysine, ornithine, arginine
  Protein: Slc7a3 (P70423) - Cationic amino acid transporter 3 - Mus musculus (Mouse) - 15 TMS - Cell membrane / Multi-pass membrane protein
  PMIDs: 9334265, 16141072, 19468303, 15489334
  Pfam: PF00324

2.A.3.3.6  solute carrier family 7 (orphan transporter), member 4
  Example: SLC7A4 of Homo sapiens [Animals]
  Protein: SLC7A4 (O43246) - Solute carrier family 7 member 4 - Homo sapiens (Human) - 14 TMS - Membrane / Multi-pass membrane protein
  PMIDs: 9598310, 15461802, 15489334

2.A.3.3.7  solute carrier family 7 (orphan transporter), member 14, SLC7A14 of 771 aas and 15 or 16 TMSs. SLC7A14 mutations occur in patients with inherited retinal dystrophy (autosomal recessive retinitis pigmentosa (RP) and Leber congenital amaurosis (LCA) (Guo et al. 2019). It is a pH-dependent, trans-stimulated, low affinity cationic amino acid (e.g., arg and lys) system that is inhibited by α-trimethyl-L-lysine, properties assigned to lysosomal transport system c in human skin fibroblasts (Jaenecke et al. 2012).
  Example: SLC7A14 of Homo sapiens [Animals]
  Protein: SLC7A14 (Q8TBB6) - Solute carrier family 7 member 14 - Homo sapiens (Human) - 15 TMS - Membrane / Multi-pass membrane protein
  PMIDs: 14702039, 16641997, 15489334, 10997877

2.A.3.3.8  Low affinity cationic amino acid transporter 2 (CAT-2) (CAT2) (Solute carrier family 7 member 2) (Closs 1996). Elevated SLC7A2 expression is associated with an abnormal neuroinflammatory response and nitrosative stress in Huntington's disease (Gaudet et al. 2024).
  Example: SLC7A2 of Homo sapiens [Animals]
  Substrates: alpha-amino acid
  Protein: SLC7A2 (P52569) - Cationic amino acid transporter 2 - Homo sapiens (Human) - 14 TMS - Membrane / Multi-pass membrane protein
  PMIDs: 8954799, 9174363, 16421571, 15489334, 17974005, 18669648

2.A.3.3.9  High affinity cationic amino acid transporter 1 (CAT-1) (CAT1, CTR1) (Ecotropic retroviral leukemia receptor homologue) (ERR), (SLC7a1) (System Y+ basic amino acid transporter) (Closs 1996). It takes up Arginine, Lysine and Ornithine. Its gene shows increased expression in various cancers such as colorectal cancer (CRC) (Okita et al. 2020). Treatment of a blood-brain barrier (BBB) mimetic with CAT-1 substrates as well as knockdown of CAT-1 expression yielded increases in leptin transport.Thus, an amino acid transporter is a regulator of leptin BBB transport in the iPSC-derived BBB model. These results provide insight into regulation of hormone transport across the BBB (Shi et al. 2022). It is a possible drug target for pheochromocytomas and paragangliomas (PPGLs), rare neuroendocrine tumors (Vit et al. 2023).
  Example: SLC7A1 of Homo sapiens [Animals]
  Substrates: L-lysine, ornithine, arginine
  Protein: SLC7A1 (P30825) - High affinity cationic amino acid transporter 1 - Homo sapiens (Human) - 14 TMS - Membrane / Multi-pass membrane protein
  PMIDs: 1718082, 1348489, 10485994, 15057823, 15489334, 19349973

2.A.3.3.10  Cationic amino acid transporter 3 (CAT-3) (CAT3) (Cationic amino acid transporter y+) (Solute carrier family 7 member 3). Mutations in CAT3 are potential causes of childhood epilepsy (Sourbron et al. 2021).
  Example: SLC7A3 of Homo sapiens [Animals]
  Substrates: L-lysine, arginine, histidine
  Protein: SLC7A3 (Q8WY07) - Cationic amino acid transporter 3 - Homo sapiens (Human) - 14 TMS - Cell membrane / Multi-pass membrane protein
  PMIDs: 11591158, 14702039, 15772651, 15489334, 21248752

2.A.3.3.11  Cationic amino acid transporter 8, vacuolar
  Example: CAT8 of Arabidopsis thaliana [Plants]
  Substrates: alpha-amino acid
  Protein: CAT8 (Q9SHH0) - Cationic amino acid transporter 8, vacuolar - Arabidopsis thaliana (Mouse-ear cress) - 14 TMS - Vacuole membrane / Multi-pass membrane protein
  PMIDs: 11130712, 14593172, 15377779, 17151019

2.A.3.3.12  Cationic amino acid transporter 5
  Example: CAT5 of Arabidopsis thaliana [Plants]
  Substrates: alpha-amino acid
  Protein: CAT5 (O64759) - Cationic amino acid transporter 5 - Arabidopsis thaliana (Mouse-ear cress) - 14 TMS - Cell membrane / Multi-pass membrane protein
  PMIDs: 10617197, 14593172, 15377779

2.A.3.3.13  Cationic amino acid transporter 2, vacuolar
  Example: CAT2 of Arabidopsis thaliana [Plants]
  Substrates: alpha-amino acid
  Protein: CAT2 (Q9ASS7) - Cationic amino acid transporter 2, vacuolar - Arabidopsis thaliana (Mouse-ear cress) - 15 TMS - Vacuole membrane / Multi-pass membrane protein
  PMIDs: 11130712, 14593172, 15377779, 17151019

2.A.3.3.14  Cationic amino acid transporter 4, vacuolar
  Example: CAT4 of Arabidopsis thaliana [Plants]
  Substrates: alpha-amino acid
  Protein: CAT4 (Q8W4K3) - Cationic amino acid transporter 4, vacuolar - Arabidopsis thaliana (Mouse-ear cress) - 14 TMS - Vacuole membrane / Multi-pass membrane protein
  PMIDs: 11130713, 14593172, 15377779, 17151019

2.A.3.3.15  Uncharacterized protein MG225
  Example: MG225 of Mycoplasma genitalium [Bacteria]
  Protein: MG225 (P47467) - Uncharacterized protein MG225 - Mycoplasmoides genitalium (strain ATCC 33530 / DSM 19775 / NCTC 10195 / G37) (Mycoplasma genitalium) - 12 TMS - Cell membrane / Multi-pass membrane protein
  PMIDs: 7569993, 8253680

2.A.3.3.16  Uncharacterized amino acid transporter
  Example: Uncharacterized permease of Streptomyces coelicolor [Actinobacteria]
  Substrates: alpha-amino acid
  Protein: Q9L100 - Putative amino acid transporter - Streptomyces coelicolor (strain ATCC BAA-471 / A3(2) / M145) - 12 TMS

2.A.3.3.17  Uncharacterized APC-3 family member
  Example: U-APC3a of Streptomyces coelicolor [Actinobacteria]
  Protein: Q9F2U9 - Putative amino acid transporter - Streptomyces coelicolor (strain ATCC BAA-471 / A3(2) / M145) - 10 TMS

2.A.3.3.18  Uncharacterized transporter
  Example: Uncharacterized transporter of Myxococcus xanthus [Proteobacteria]
  Protein: MXAN_RS04375 (Q1DDV1) - Amino acid permease - Myxococcus xanthus (strain DK 1622) - 12 TMS

2.A.3.3.19  Histamine uptake transporter; involved in the utilization of histamine as a nitrogen source. In an operon with two histamine catabilic enzymes, and all are induced by hsitamine (Johnson et al. 2008).
  Example: Histamine uptake transporter of Pseudomonas aeruginosa [Proteobacteria]
  Substrates: histamine
  Protein: PA0220 (Q9I6R8) - Amino acid APC family transporter - Pseudomonas aeruginosa (strain ATCC 15692 / PAO1 / 1C / PRS 101 / LMG 12228) - 12 TMS

2.A.3.3.20  APC family member of 663 aas and 12 TMSs.
  Example: APC porter of Phytophthora infestans [Fungi]
  Protein: PITG_16675 (D0NVC6) - Amino Acid-Polyamine-Organocation (APC) Family - Phytophthora infestans (strain T30-4) (Potato late blight fungus) - 12 TMS

2.A.3.3.21  Uncharacterized protein of 490 aas and 12 TMSs
  Example: UP of Alicyclobacillus acidoterrestris [Firmicutes]
  Protein: T0C0E1 - Uncharacterized protein - Alicyclobacillus acidoterrestris ATCC 49025 - 12 TMS

2.A.3.3.22  Amino acid transporter, PotE, of 475 aas.
  Example: PotE of Caldanaerobacter subterraneus subsp. tengcongensis (Thermoanaerobacter tengcongensis) [Firmicutes]
  Substrates: alpha-amino acid
  Protein: Q8R706 - Amino acid transporters - Caldanaerobacter subterraneus subsp. tengcongensis (strain DSM 15242 / JCM 11007 / NBRC 100824 / MB4) - 13 TMS

2.A.3.3.23  Branched chain amino acid (Leucine/isoleucine/valine) uptake transporter of 469 aas and 12 TMSs, BcaP or CitA (den Hengst et al. 2006).
  Example: BcaP (CitA) of Lactococcus lactis [Firmicutes]
  Substrates: L-isoleucine, leucine, valine
  Protein: s6ex81 - Lactococcus lactis

2.A.3.3.24  Plastidic cationic amino acid transporter, CAT, of 582 aas and 14 TMSs. Exports phenylalanine, tyrosine and tryptophan our of chloroplasts into the cytoplasm (Widhalm et al. 2015).
  Example: CAT of Petunia hybrida
  Substrates: phenylalanine, tryptophan, tyrosine
  Protein: ALD51314.1 - plastid cationic amino acid transporter - Petunia x hybrida - 14 TMS

Subfamily 2.A.3.4: The Amino Acid/Choline Transporter (ACT) Family

2.A.3.4.1  The single high affinity plasma membrane choline transporter of 563 aas and 12 TMSs. Expression of the CTR/HNM1 gene in wild-type cells is regulated by phospholipid precursors, inositol and choline, but no such effect is seen in cells bearing mutations in the phospholipid regulatory genes INO2, INO4 and OPI1. There is no regulation by INO2 and OPI1 in the absence of a conserved decamer motif. However constructs lacking this sequence are still controlled by INO4. Other substrates of the choline permease, i.e., ethanolamine, nitrogen mustard and nitrogen half mustard do not regulate expression of CTR/HNM1 (Li and Brendel 1993). Exposing cells to increasing levels of choline results in two different regulatory mechanisms. Initial exposure to choline results in a rapid decrease in Hnm1-mediated transport activity, whereas chronic exposure results in Hnm1 degradation through an endocytic mechanism that depends on the ubiquitin ligase Rsp5 and the casein kinase 1 redundant pair Yck1/Yck2 (Fernández-Murray et al. 2013).
  Example: Ctr (Hnm1) of Saccharomyces cerevisiae [Yeast]
  Substrates: choline, ethanolamines, 2-dimethylaminoethyl chloride, myo-inositol, mechlorethamine
  Protein: HNM1 (P19807) - Choline transporter - Saccharomyces cerevisiae (strain ATCC 204508 / S288c) (Baker's yeast) - 12 TMS - Membrane / Multi-pass membrane protein
  PMIDs: 2203793, 9290212, 9169869, 17322287, 16847258
  Pfam: PF00324

2.A.3.4.2  γ-aminobutyric acid (GABA) permease, GabA
  Example: GabA of Emericella nidulans [Yeast, fungi]
  Substrates: gamma-aminobutyric acid
  Protein: Q9Y860 - GabA - Emericella nidulans (Aspergillus nidulans) - 12 TMS - Membrane / Multi-pass membrane protein
  PMIDs: 10320578
  Pfam: PF00324

2.A.3.4.3  γ-aminobutyric acid (GABA) permease, Uga4 (also transports the polyamine, putrescine) (Uemura et al., 2007; Kashiwagi and Igarashi 2011).
  Example: Uga4 of Saccharomyces cerevisiae (NP_010071) [Yeast]
  Substrates: gamma-aminobutyric acid, putrescine
  Protein: UGA4 (P32837) - GABA-specific permease - Saccharomyces cerevisiae (strain ATCC 204508 / S288c) (Baker's yeast) - 12 TMS - Vacuole membrane / Multi-pass membrane protein
  PMIDs: 8455553, 9169867, 14985124, 16847258
  Pfam: PF00324

2.A.3.4.4  The 7-keto-8-aminopelargonic acid (KAPA) transporter, Bio5 (Phalip et al., 1999).
  Example: Bio5 of Saccharomyces cerevisiae (P53744) [Fungi]
  Protein: BIO5 (P53744) - 7-keto 8-aminopelargonic acid transporter - Saccharomyces cerevisiae (strain ATCC 204508 / S288c) (Baker's yeast) - 13 TMS - Membrane / Multi-pass membrane protein
  PMIDs: 10333520, 9169873, 16847258

2.A.3.4.5  The polyamine (putrescine > spermidine > spermine) exporter, Tpo5p (Ykl174c) [found in the Golgi or post-Golgi secretory vesicles; induction:spermine > spermidine > putrescine] (Igarashi and Kashiwagi 2010).
  Example: Tpo5 of Saccharomyces cerevisiae [Yeast]
  Protein: TPO5 (P36029) - Polyamine transporter TPO5 - Saccharomyces cerevisiae (strain ATCC 204508 / S288c) (Baker's yeast) - 12 TMS - Golgi apparatus membrane / Multi-pass membrane protein
  PMIDs: 8091858, 8196765, 12872131, 15668236, 16847258, 18407956
  Pfam: PF00324

2.A.3.4.6  The thiamine (vitamin B1) transporter, Thi9 (SPAC9.10). Uptake is inhibited by pyrithiamine, oxythiamine, amprolium, and the thiazole part of thiamine indicating that these compounds are substrates of Thi9 (Vogl et al., 2008).
  Example: Thi9 of Schizosaccharomyces pombe (Q9UT18) [Yeast]
  Substrates: thiamine(1+)
  Protein: thi9 (Q9UT18) - Thiamine transporter thi9 - Schizosaccharomyces pombe (strain 972 / ATCC 24843) (Fission yeast) - 12 TMS - Membrane / Multi-pass membrane protein
  PMIDs: 11859360, 18257517
  Pfam: PF00324

2.A.3.4.7  Uncharacterized amino acid transporter
  Example: Uncharacterized permease of Streptomyces coelicolor [Actinobacteria]
  Substrates: alpha-amino acid
  Protein: Q9KZF1 - Probable amino acid/metabolite permease - Streptomyces coelicolor (strain ATCC BAA-471 / A3(2) / M145) - 12 TMS

2.A.3.4.8  SwnT of 501 aas and 12 TMSs in a 6 + 6 TMS arrangement. Slafractonia leguminicola infects red clover and other legumes, causing black patch disease. This fungus produces two mycotoxins, slaframine and swainsonine, that are toxic to livestock grazing on clover hay or pasture infested with S. leguminicola. Swainsonine toxicosis causes locoism, while slaframine causes slobbers syndrome. SwnT may play a role in pathogenesis in addition to mycotoxin transport (Das et al. 2023).
  Example: SwnT of Slafractonia leguminicola
  Substrates: mycotoxin
  Protein: AQV04231.1 - SwnT - Slafractonia leguminicola - 12 TMS

Subfamily 2.A.3.5: The Ethanolamine Transporter (EAT) Family

2.A.3.5.1  Ethanolamine import permease
  Example: Ethanolamine permease of Rhodococcus erythropolis [Bacteria]
  Substrates: ethanolamine
  Protein: Q53148 - EUTP - Rhodococcus erythropolis - 12 TMS - Membrane / Multi-pass membrane protein
  PMIDs: 7836301, 8069783
  Pfam: PF00324

2.A.3.5.2  Probable methylamine import permease
  Example: Methylamine permease of Methanosarcina acetivorans MA0143 [Archaea]
  Substrates: methylamine
  Protein: Q8TUC6 - MTTP or MA0143 - Methanosarcina acetivorans - 12 TMS - Cell membrane / Multi-pass membrane protein
  PMIDs: 11932238
  Pfam: PF00324

2.A.3.5.42  Cu+ and or Cu2+ exporting ATPase, CuTP, with 2568 aas and 8 TMSs in a 2 + 2 + 2 + 2 TMS arrangement (Wunderlich 2022).
  Substrates: copper(2+), copper(1+)

Subfamily 2.A.3.6: The Archaeal/Bacterial Transporter (ABT) Family

2.A.3.6.1  Putative cationic amino acid permease of 736 aas and 12 or 13 TMSs.
  Example: Cat-1 of Archaeoglobus fulgidus [Archaea]
  Substrates: alpha-amino acid
  Protein: O28661 - Cat-1 aka AF1612 - Archaeoglobus fulgidus - 13 TMS - Membrane / Multi-pass membrane protein
  PMIDs: 9389475
  Pfam: PF00324, PF00582

2.A.3.6.2  The putative permease, MtbP (MA2426) (possibly a methyl amine uptake porter; D.J. Ferguson, personal communication) (12 putative TMSs)
  Example: MtbP of Methanoscarina acetivorans (Q8TN67). [Archaea]
  Substrates: methylamine
  Protein: Q8TN67 - Amino acid permease - Methanosarcina acetivorans - 11 TMS - Secreted
  PMIDs: 11932238
  Pfam: PF00324

2.A.3.6.3  ApcT, a proton coupled broad specificity amino acid transporter. 3-d structure available at 2.3Å resolution (3GIA_A; Shaffer et al., 2009).
  Example: ApcT of Methanocaldococcus jannaschii (Q58026) [Archaea]
  Substrates: alpha-amino acid
  Protein: MJ0609 (Q58026) - Uncharacterized protein MJ0609 - Methanocaldococcus jannaschii (strain ATCC 43067 / DSM 2661 / JAL-1 / JCM 10045 / NBRC 100440) (Methanococcus jannaschii) - 12 TMS - Cell membrane / Multi-pass membrane protein
  Structures: 3GI8, 3GI9, 3GIA
  PMIDs: 8688087
  Pfam: PF00324